Biosynthetic pathways of flavan-3-ols and proanthocyanidins starting from leucoanthocyanidins in tea plant
Metabolic Characterization of the Anthocyanidin Reductase Pathway Involved in the Biosynthesis of Flavan-3-ols in Elite Shuchazao Tea (Camellia sinensis) Cultivar in the Field. Lei Zhao, et al. Molecules. 2017 Dec;22(12):2241. PMC6149802, F1

Biosynthetic pathways of flavan-3-ols and proanthocyanidins starting from leucoanthocyanidins in tea plant. (a) the ANR pathway to 2R,3R-2,3-cis-flavan-3-ols and 2S,3R-2,3-trans-flavan-3-ols via anthocyanidins and the LAR pathway to 2R,3S-2,3-trans-flavan-3-ols; (b) four stereo structures of catechin. LAR, leucoanthocyanidin reductase; ANS, anthocyanidin synthase; ANR, anthocyanidin reductase.
